Reaction: O2 + Glyceraldehyde 3-phosphate <-> H2O2 + Hydroxypyruvaldehyde phosphate (SABIO-RK)

Mycoplasma pneumoniae: glycerol-3-phosphate oxidase (EC 1.1.3.21). Source: Kinetic mechanism of L-α-glycerophosphate oxidase from Mycoplasma pneumoniae (PMID 25712468).
  - Glyceraldehyde 3-phosphate + O2 => H2O2 + Hydroxypyruvaldehyde phosphate; cofactor FAD; rate law Ping Pong Bi Bi; recombinant; pH 7, 25 °C; concentration(O2) 0.00026 M, kcat/Km(Glyceraldehyde 3-phosphate) 330 M^-1 s^-1, Km(Glyceraldehyde 3-phosphate) 0.0018 ± 0.0002 M, kcat 0.6 s^-1, concentration(Glyceraldehyde 3-phosphate) 2.5e-05 to 0.0064 M